iLF82_1304: Glycerophospholipid Metabolism (part 1 of 2)
Organism: Escherichia coli LF82
246 reactions and 24 genes.

1. Acyl-(acyl carrier protein):phosphate acyltransferase (C12:0)
   Dodecanoyl-ACP (n-C12:0ACP) + H+ + Phosphate => Acyl carrier protein + Dodecanoly-phosphate (n-C12:0)  (cytosol)
   Genes: acpP [LF82_0021] and plsX [LF82_1673]

2. Acyl-phosphate:glycerol-3-phosphate acyltransferase (C12:0)
   Dodecanoly-phosphate (n-C12:0) + Glycerol 3-phosphate => 1-dodecanoyl-sn-glycerol 3-phosphate + H+ + Phosphate  (cytosol)
   Genes: ygiH [LF82_3217]

3. 1-tetradecanoyl-sn-glycerol 3-phosphate O-acyltransferase (n-C12:0), EC 2.3.1.51
   1-dodecanoyl-sn-glycerol 3-phosphate + Dodecanoyl-ACP (n-C12:0ACP) => Acyl carrier protein + 1,2-didodecanoyl-sn-glycerol 3-phosphate  (cytosol)
   Genes: plsC [LF82_1672]

4. CDP-diacylglycerol synthetase (n-C12:0), EC 2.7.7.41
   CTP + H+ + 1,2-didodecanoyl-sn-glycerol 3-phosphate => CDP-1,2-didodecanoylglycerol + Diphosphate  (cytosol)
   Genes: cdsA [LF82_0284]

5. CDP-Diacylglycerol pyrophostatase (n-C12:0), EC 3.6.1.26
   CDP-1,2-didodecanoylglycerol + H2O => CMP + 2 H+ + 1,2-didodecanoyl-sn-glycerol 3-phosphate  (cytosol)
   Genes: cdh [LF82_0283]

6. Phosphatidate phosphatase (n-C12:0)
   H2O + 1,2-didodecanoyl-sn-glycerol 3-phosphate => 1,2-Diacyl-sn-glycerol (didodecanoyl, n-C12:0) + Phosphate  (cytosol)
   Genes: pgpB [LF82_1634]

7. Diacylglycerol kinase (n-C12:0)
   1,2-Diacyl-sn-glycerol (didodecanoyl, n-C12:0) + ATP => ADP + H+ + 1,2-didodecanoyl-sn-glycerol 3-phosphate  (cytosol)
   Genes: dgkA [LF82_0471]

8. Phosphatidylglycerol synthase (n-C12:0), EC 2.7.8.5
   CDP-1,2-didodecanoylglycerol + Glycerol 3-phosphate => CMP + H+ + Phosphatidylglycerophosphate (didodecanoyl, n-C12:0)  (cytosol)
   Genes: pgsA [LF82_1635]

9. Phosphatidylglycerol phosphate phosphatase (n-C14:0), EC 3.1.3.27
   H2O + Phosphatidylglycerophosphate (didodecanoyl, n-C12:0) => Phosphatidylglycerol (didodecanoyl, n-C12:0) + Phosphate  (cytosol)
   Genes: pgpB [LF82_1634] or pgpA [LF82_1633]

10. Lysophospholipase L2 (acyltransferase, 2-acyl-glycerophosphoethanolamine, n-C12:0)
   2-Acyl-sn-glycero-3-phosphoethanolamine (n-C12:0) + Phosphatidylglycerol (didodecanoyl, n-C12:0) => Acyl phosphatidylglycerol (n-C12:0) + Sn-Glycero-3-phosphoethanolamine  (cytosol)
   Genes: pldB [LF82_1670]

11. Glycerophosphodiester phosphodiesterase (Glycerophosphoethanolamine), EC 3.1.4.46, 3.1.4.2
   Sn-Glycero-3-phosphoethanolamine + H2O => Ethanolamine + Glycerol 3-phosphate + H+  (cytosol)
   Genes: ugpQ [LF82_2363]

12. Acyl-phosphate:glycerol-3-phosphate acyltransferase (C14:0)
   Glycerol 3-phosphate + Tetradecanoyl-phosphate (n-C14:0) => 1-tetradecanoyl-sn-glycerol 3-phosphate + H+ + Phosphate  (cytosol)
   Genes: ygiH [LF82_3217]

13. 1-tetradecanoyl-sn-glycerol 3-phosphate O-acyltransferase (n-C14:0), EC 2.3.1.51
   1-tetradecanoyl-sn-glycerol 3-phosphate + Myristoyl-ACP (n-C14:0ACP) => Acyl carrier protein + 1,2-ditetradecanoyl-sn-glycerol 3-phosphate  (cytosol)
   Genes: plsC [LF82_1672]

14. CDP-diacylglycerol synthetase (n-C14:0), EC 2.7.7.41
   CTP + H+ + 1,2-ditetradecanoyl-sn-glycerol 3-phosphate => CDP-1,2-ditetradecanoylglycerol + Diphosphate  (cytosol)
   Genes: cdsA [LF82_0284]

15. CDP-Diacylglycerol pyrophostatase (n-C14:0), EC 3.6.1.26
   CDP-1,2-ditetradecanoylglycerol + H2O => CMP + 2 H+ + 1,2-ditetradecanoyl-sn-glycerol 3-phosphate  (cytosol)
   Genes: cdh [LF82_0283]

16. Phosphatidate phosphatase (n-C14:0)
   H2O + 1,2-ditetradecanoyl-sn-glycerol 3-phosphate => 1,2-Diacyl-sn-glycerol (ditetradecanoyl, n-C14:0) + Phosphate  (cytosol)
   Genes: pgpB [LF82_1634]

17. Diacylglycerol kinase (n-C14:0)
   1,2-Diacyl-sn-glycerol (ditetradecanoyl, n-C14:0) + ATP => ADP + H+ + 1,2-ditetradecanoyl-sn-glycerol 3-phosphate  (cytosol)
   Genes: dgkA [LF82_0471]

18. Phosphatidylglycerol synthase (n-C14:0)
   CDP-1,2-ditetradecanoylglycerol + Glycerol 3-phosphate => CMP + H+ + Phosphatidylglycerophosphate (ditetradecanoyl, n-C14:0)  (cytosol)
   Genes: pgsA [LF82_1635]

19. Phosphatidylglycerol phosphate phosphatase (n-C14:0)
   H2O + Phosphatidylglycerophosphate (ditetradecanoyl, n-C14:0) => Phosphatidylglycerol (ditetradecanoyl, n-C14:0) + Phosphate  (cytosol)
   Genes: pgpB [LF82_1634] or pgpA [LF82_1633]

20. Lysophospholipase L2 (acyltransferase, 2-acyl-glycerophosphoethanolamine, n-C14:0)
   2-Acyl-sn-glycero-3-phosphoethanolamine (n-C14:0) + Phosphatidylglycerol (ditetradecanoyl, n-C14:0) => Acyl phosphatidylglycerol (n-C14:0) + Sn-Glycero-3-phosphoethanolamine  (cytosol)
   Genes: pldB [LF82_1670]

21. Lysophospholipase L2 (acyltransferase, 2-acyl-glycerophosphoglycerol, n-C14:0)
   2-Acyl-sn-glycero-3-phosphoglycerol (n-C14:0) + Phosphatidylglycerol (ditetradecanoyl, n-C14:0) => Acyl phosphatidylglycerol (n-C14:0) + Glycerophosphoglycerol  (cytosol)
   Genes: pldB [LF82_1670]

22. Glycerophosphodiester phosphodiesterase (Glycerophosphoglycerol), EC 3.1.4.46
   Glycerophosphoglycerol + H2O => Glycerol 3-phosphate + Glycerol + H+  (cytosol)
   Genes: ugpQ [LF82_2363]

23. Acyl-phosphate:glycerol-3-phosphate acyltransferase (C14:1)
   Glycerol 3-phosphate + Tetradecanoyl-phosphate (n-C14:1) => 1-tetradec-7-enoyl-sn-glycerol 3-phosphate + H+ + Phosphate  (cytosol)
   Genes: ygiH [LF82_3217]

24. 1-tetradec-7-enoyl-sn-glycerol 3-phosphate O-acyltransferase (n-C14:1), EC 2.3.1.51
   1-tetradec-7-enoyl-sn-glycerol 3-phosphate + Cis-tetradec-7-enoyl-[acyl-carrier protein] (n-C14:1) => Acyl carrier protein + 1,2-ditetradec-7-enoyl-sn-glycerol 3-phosphate  (cytosol)
   Genes: plsC [LF82_1672]

25. CDP-diacylglycerol synthetase (n-C14:1), EC 2.7.7.41
   CTP + H+ + 1,2-ditetradec-7-enoyl-sn-glycerol 3-phosphate => CDP-1,2-ditetradec-7-enoylglycerol + Diphosphate  (cytosol)
   Genes: cdsA [LF82_0284]

26. CDP-Diacylglycerol pyrophostatase (n-C14:1), EC 3.6.1.26
   CDP-1,2-ditetradec-7-enoylglycerol + H2O => CMP + 2 H+ + 1,2-ditetradec-7-enoyl-sn-glycerol 3-phosphate  (cytosol)
   Genes: cdh [LF82_0283]

27. Phosphatidate phosphatase (n-C14:1)
   H2O + 1,2-ditetradec-7-enoyl-sn-glycerol 3-phosphate => 1,2-Diacyl-sn-glycerol (ditetradec-7-enoyl, n-C14:1) + Phosphate  (cytosol)
   Genes: pgpB [LF82_1634]

28. Diacylglycerol kinase (n-C14:1)
   1,2-Diacyl-sn-glycerol (ditetradec-7-enoyl, n-C14:1) + ATP => ADP + H+ + 1,2-ditetradec-7-enoyl-sn-glycerol 3-phosphate  (cytosol)
   Genes: dgkA [LF82_0471]

29. Phosphatidylglycerol synthase (n-C14:1)
   CDP-1,2-ditetradec-7-enoylglycerol + Glycerol 3-phosphate => CMP + H+ + Phosphatidylglycerophosphate (ditetradec-7-enoyl, n-C14:1)  (cytosol)
   Genes: pgsA [LF82_1635]

30. Phosphatidylglycerol phosphate phosphatase (n-C14:1)
   H2O + Phosphatidylglycerophosphate (ditetradec-7-enoyl, n-C14:1) => Phosphatidylglycerol (ditetradec-7-enoyl, n-C14:1) + Phosphate  (cytosol)
   Genes: pgpB [LF82_1634] or pgpA [LF82_1633]

31. Lysophospholipase L2 (acyltransferase, 2-acyl-glycerophosphoethanolamine, n-C14:1)
   2-Acyl-sn-glycero-3-phosphoethanolamine (n-C14:1) + Phosphatidylglycerol (ditetradec-7-enoyl, n-C14:1) => Acyl phosphatidylglycerol (n-C14:1) + Sn-Glycero-3-phosphoethanolamine  (cytosol)
   Genes: pldB [LF82_1670]

32. Lysophospholipase L2 (acyltransferase, 2-acyl-glycerophosphoglycerol, n-C14:1)
   2-Acyl-sn-glycero-3-phosphoglycerol (n-C14:1) + Phosphatidylglycerol (ditetradec-7-enoyl, n-C14:1) => Acyl phosphatidylglycerol (n-C14:1) + Glycerophosphoglycerol  (cytosol)
   Genes: pldB [LF82_1670]

33. Phosphatidylserine syntase (n-C14:1)
   CDP-1,2-ditetradec-7-enoylglycerol + L-Serine => CMP + H+ + Phosphatidylserine (ditetradec-7-enoyl, n-C14:1)  (cytosol)
   Genes: pssA [LF82_1758]

34. Phosphatidylserine decarboxylase (n-C14:1)
   H+ + Phosphatidylserine (ditetradec-7-enoyl, n-C14:1) => CO2 + Phosphatidylethanolamine (ditetradec-7-enoyl, n-C14:1)  (cytosol)
   Genes: psd [LF82_1745]

35. Acyl-phosphate:glycerol-3-phosphate acyltransferase (C16:0)
   Glycerol 3-phosphate + Hexadecanoyl-phosphate (n-C16:0) => 1-hexadecanoyl-sn-glycerol 3-phosphate + H+ + Phosphate  (cytosol)
   Genes: ygiH [LF82_3217]

36. 1-hexadecanoyl-sn-glycerol 3-phosphate O-acyltransferase (n-C16:0), EC 2.3.1.51
   1-hexadecanoyl-sn-glycerol 3-phosphate + Palmitoyl-ACP (n-C16:0ACP) => Acyl carrier protein + 1,2-dihexadecanoyl-sn-glycerol 3-phosphate  (cytosol)
   Genes: plsC [LF82_1672]

37. CDP-diacylglycerol synthetase (n-C16:0), EC 2.7.7.41
   CTP + H+ + 1,2-dihexadecanoyl-sn-glycerol 3-phosphate => CDP-1,2-dihexadecanoylglycerol + Diphosphate  (cytosol)
   Genes: cdsA [LF82_0284]

38. CDP-Diacylglycerol pyrophostatase (n-C16:0), EC 3.6.1.26
   CDP-1,2-dihexadecanoylglycerol + H2O => CMP + 2 H+ + 1,2-dihexadecanoyl-sn-glycerol 3-phosphate  (cytosol)
   Genes: cdh [LF82_0283]

39. Phosphatidate phosphatase (n-C16:0), EC 3.1.3.4
   H2O + 1,2-dihexadecanoyl-sn-glycerol 3-phosphate => 1,2-Diacyl-sn-glycerol (dihexadecanoyl, n-C16:0) + Phosphate  (cytosol)
   Genes: pgpB [LF82_1634]

40. Diacylglycerol kinase (n-C16:0), EC 2.7.1.107
   1,2-Diacyl-sn-glycerol (dihexadecanoyl, n-C16:0) + ATP => ADP + H+ + 1,2-dihexadecanoyl-sn-glycerol 3-phosphate  (cytosol)
   Genes: dgkA [LF82_0471]

41. Phosphatidylglycerol synthase (n-C16:0), EC 2.7.8.5
   CDP-1,2-dihexadecanoylglycerol + Glycerol 3-phosphate => CMP + H+ + Phosphatidylglycerophosphate (dihexadecanoyl, n-C16:0)  (cytosol)
   Genes: pgsA [LF82_1635]

42. Phosphatidylglycerol phosphate phosphatase (n-C16:0), EC 3.1.3.27
   H2O + Phosphatidylglycerophosphate (dihexadecanoyl, n-C16:0) => Phosphatidylglycerol (dihexadecanoyl, n-C16:0) + Phosphate  (cytosol)
   Genes: pgpA [LF82_1633] or pgpB [LF82_1634]

43. Lysophospholipase L2 (acyltransferase, 2-acyl-glycerophosphoethanolamine, n-C16:0)
   2-Acyl-sn-glycero-3-phosphoethanolamine (n-C16:0) + Phosphatidylglycerol (dihexadecanoyl, n-C16:0) => Acyl phosphatidylglycerol (n-C16:0) + Sn-Glycero-3-phosphoethanolamine  (cytosol)
   Genes: pldB [LF82_1670]

44. Lysophospholipase L2 (acyltransferase, 2-acyl-glycerophosphoglycerol, n-C16:0)
   2-Acyl-sn-glycero-3-phosphoglycerol (n-C16:0) + Phosphatidylglycerol (dihexadecanoyl, n-C16:0) => Acyl phosphatidylglycerol (n-C16:0) + Glycerophosphoglycerol  (cytosol)
   Genes: pldB [LF82_1670]

45. Phosphatidylserine syntase (n-C16:0), EC 2.7.8.8
   CDP-1,2-dihexadecanoylglycerol + L-Serine => CMP + H+ + Phosphatidylserine (dihexadecanoyl, n-C16:0)  (cytosol)
   Genes: pssA [LF82_1758]

46. Phosphatidylserine decarboxylase (n-C16:0), EC 4.1.1.65
   H+ + Phosphatidylserine (dihexadecanoyl, n-C16:0) => CO2 + Phosphatidylethanolamine (dihexadecanoyl, n-C16:0)  (cytosol)
   Genes: psd [LF82_1745]

47. Acyl-phosphate:glycerol-3-phosphate acyltransferase (C16:1)
   Glycerol 3-phosphate + Hexadecanoyl-phosphate (n-C16:1) => 1-hexadec-9-enoyl-sn-glycerol 3-phosphate + H+ + Phosphate  (cytosol)
   Genes: ygiH [LF82_3217]

48. 1-hexadec-7-enoyl-sn-glycerol 3-phosphate O-acyltransferase (n-C16:1), EC 2.3.1.51
   1-hexadec-9-enoyl-sn-glycerol 3-phosphate + Cis-hexadec-9-enoyl-[acyl-carrier protein] (n-C16:1) => Acyl carrier protein + 1,2-dihexadec-9-enoyl-sn-glycerol 3-phosphate  (cytosol)
   Genes: plsC [LF82_1672]

49. CDP-diacylglycerol synthetase (n-C16:1), EC 2.7.7.41
   CTP + H+ + 1,2-dihexadec-9-enoyl-sn-glycerol 3-phosphate => CDP-1,2-dihexadec-9-enoylglycerol + Diphosphate  (cytosol)
   Genes: cdsA [LF82_0284]

50. CDP-Diacylglycerol pyrophostatase (n-C16:1), EC 3.6.1.26
   CDP-1,2-dihexadec-9-enoylglycerol + H2O => CMP + 2 H+ + 1,2-dihexadec-9-enoyl-sn-glycerol 3-phosphate  (cytosol)
   Genes: cdh [LF82_0283]

51. Phosphatidate phosphatase (n-C16:1)
   H2O + 1,2-dihexadec-9-enoyl-sn-glycerol 3-phosphate => 1,2-Diacyl-sn-glycerol (dihexadec-9-enoyl, n-C16:1) + Phosphate  (cytosol)
   Genes: pgpB [LF82_1634]

52. Diacylglycerol kinase (n-C16:1)
   1,2-Diacyl-sn-glycerol (dihexadec-9-enoyl, n-C16:1) + ATP => ADP + H+ + 1,2-dihexadec-9-enoyl-sn-glycerol 3-phosphate  (cytosol)
   Genes: dgkA [LF82_0471]

53. Phosphatidylglycerol synthase (n-C16:1), EC 2.7.8.5
   CDP-1,2-dihexadec-9-enoylglycerol + Glycerol 3-phosphate => CMP + H+ + Phosphatidylglycerophosphate (dihexadec-9-enoyl, n-C16:1)  (cytosol)
   Genes: pgsA [LF82_1635]

54. Phosphatidylglycerol phosphate phosphatase (n-C16:1), EC 3.1.3.27
   H2O + Phosphatidylglycerophosphate (dihexadec-9-enoyl, n-C16:1) => Phosphatidylglycerol (dihexadec-9-enoyl, n-C16:1) + Phosphate  (cytosol)
   Genes: pgpB [LF82_1634] or pgpA [LF82_1633]

55. Cyclopropane fatty acid synthase (Phosphatidylglycerol, n-C16:0), EC 2.1.1.79
   2 S-Adenosyl-L-methionine + Phosphatidylglycerol (dihexadec-9-enoyl, n-C16:1) => 2 S-Adenosyl-L-homocysteine + Cyclopropane phosphatidylglycerol (dihexadec-9,10-cyclo-anoyl, n-C16:0 cyclo) + 2 H+  (cytosol)
   Genes: cfa [LF82_0286]

56. Lysophospholipase L2 (acyltransferase, 2-acyl-glycerophosphoethanolamine, n-C16:1)
   2-Acyl-sn-glycero-3-phosphoethanolamine (n-C16:1) + Phosphatidylglycerol (dihexadec-9-enoyl, n-C16:1) => Acyl phosphatidylglycerol (n-C16:1) + Sn-Glycero-3-phosphoethanolamine  (cytosol)
   Genes: pldB [LF82_1670]

57. Lysophospholipase L2 (acyltransferase, 2-acyl-glycerophosphoglycerol, n-C16:1)
   2-Acyl-sn-glycero-3-phosphoglycerol (n-C16:1) + Phosphatidylglycerol (dihexadec-9-enoyl, n-C16:1) => Acyl phosphatidylglycerol (n-C16:1) + Glycerophosphoglycerol  (cytosol)
   Genes: pldB [LF82_1670]

58. Phosphatidylserine syntase (n-C16:1), EC 2.7.8.8
   CDP-1,2-dihexadec-9-enoylglycerol + L-Serine => CMP + H+ + Phosphatidylserine (dihexadec-9-enoyl, n-C16:1)  (cytosol)
   Genes: pssA [LF82_1758]

59. Phosphatidylserine decarboxylase (n-C16:1), EC 4.1.1.65
   H+ + Phosphatidylserine (dihexadec-9-enoyl, n-C16:1) => CO2 + Phosphatidylethanolamine (dihexadec-9enoyl, n-C16:1)  (cytosol)
   Genes: psd [LF82_1745]

60. Cyclopropane fatty acid synthase (Phosphatidylethanolamine, n-C16:0), EC 2.1.1.79
   2 S-Adenosyl-L-methionine + Phosphatidylethanolamine (dihexadec-9enoyl, n-C16:1) => 2 S-Adenosyl-L-homocysteine + Cyclopropane phosphatidylethanolamine (dihexadec-9,10-cyclo-anoyl, n-C16:0 cyclo) + 2 H+  (cytosol)
   Genes: cfa [LF82_0286]

61. Acyl-phosphate:glycerol-3-phosphate acyltransferase (C18:0)
   Glycerol 3-phosphate + Octadecanoyl-phosphate (n-C18:0) => 1-octadecanoyl-sn-glycerol 3-phosphate + H+ + Phosphate  (cytosol)
   Genes: ygiH [LF82_3217]

62. 1-octadecanoyl-sn-glycerol 3-phosphate O-acyltransferase (n-C18:0), EC 2.3.1.51
   1-octadecanoyl-sn-glycerol 3-phosphate + Octadecanoyl-ACP (n-C18:0ACP) => Acyl carrier protein + 1,2-dioctadecanoyl-sn-glycerol 3-phosphate  (cytosol)
   Genes: plsC [LF82_1672]

63. CDP-diacylglycerol synthetase (n-C18:0), EC 2.7.7.41
   CTP + H+ + 1,2-dioctadecanoyl-sn-glycerol 3-phosphate => CDP-1,2-dioctadecanoylglycerol + Diphosphate  (cytosol)
   Genes: cdsA [LF82_0284]

64. CDP-Diacylglycerol pyrophostatase (n-C18:0), EC 3.6.1.26
   CDP-1,2-dioctadecanoylglycerol + H2O => CMP + 2 H+ + 1,2-dioctadecanoyl-sn-glycerol 3-phosphate  (cytosol)
   Genes: cdh [LF82_0283]

65. Phosphatidate phosphatase (n-C18:0)
   H2O + 1,2-dioctadecanoyl-sn-glycerol 3-phosphate => 1,2-Diacyl-sn-glycerol (dioctadecanoyl, n-C18:0) + Phosphate  (cytosol)
   Genes: pgpB [LF82_1634]

66. Diacylglycerol kinase (n-C18:0)
   1,2-Diacyl-sn-glycerol (dioctadecanoyl, n-C18:0) + ATP => ADP + H+ + 1,2-dioctadecanoyl-sn-glycerol 3-phosphate  (cytosol)
   Genes: dgkA [LF82_0471]

67. Phosphatidylglycerol synthase (n-C18:0), EC 2.7.8.5
   CDP-1,2-dioctadecanoylglycerol + Glycerol 3-phosphate => CMP + H+ + Phosphatidylglycerophosphate (dioctadecanoyl, n-C18:0)  (cytosol)
   Genes: pgsA [LF82_1635]

68. Phosphatidylglycerol phosphate phosphatase (n-C18:0), EC 3.1.3.27
   H2O + Phosphatidylglycerophosphate (dioctadecanoyl, n-C18:0) => Phosphatidylglycerol (dioctadecanoyl, n-C18:0) + Phosphate  (cytosol)
   Genes: pgpA [LF82_1633] or pgpB [LF82_1634]

69. Lysophospholipase L2 (acyltransferase, 2-acyl-glycerophosphoethanolamine, n-C18:0)
   2-Acyl-sn-glycero-3-phosphoethanolamine (n-C18:0) + Phosphatidylglycerol (dioctadecanoyl, n-C18:0) => Acyl phosphatidylglycerol (n-C18:0) + Sn-Glycero-3-phosphoethanolamine  (cytosol)
   Genes: pldB [LF82_1670]

70. Lysophospholipase L2 (acyltransferase, 2-acyl-glycerophosphoglycerol, n-C18:0)
   2-Acyl-sn-glycero-3-phosphoglycerol (n-C18:0) + Phosphatidylglycerol (dioctadecanoyl, n-C18:0) => Acyl phosphatidylglycerol (n-C18:0) + Glycerophosphoglycerol  (cytosol)
   Genes: pldB [LF82_1670]

71. Phosphatidylserine syntase (n-C18:0), EC 2.7.8.8
   CDP-1,2-dioctadecanoylglycerol + L-Serine => CMP + H+ + Phosphatidylserine (dioctadecanoyl, n-C18:0)  (cytosol)
   Genes: pssA [LF82_1758]

72. Phosphatidylserine decarboxylase (n-C18:0), EC 4.1.1.65
   H+ + Phosphatidylserine (dioctadecanoyl, n-C18:0) => CO2 + Phosphatidylethanolamine (dioctadecanoyl, n-C18:0)  (cytosol)
   Genes: psd [LF82_1745]

73. Acyl-phosphate:glycerol-3-phosphate acyltransferase (C18:1)
   Glycerol 3-phosphate + Octadecanoyl-phosphate (n-C18:1) => 1-octadec-11-enoyl-sn-glycerol 3-phosphate + H+ + Phosphate  (cytosol)
   Genes: ygiH [LF82_3217]

74. 1-octadec-7-enoyl-sn-glycerol 3-phosphate O-acyltransferase (n-C18:1), EC 2.3.1.51
   1-octadec-11-enoyl-sn-glycerol 3-phosphate + Cis-octadec-11-enoyl-[acyl-carrier protein] (n-C18:1) => Acyl carrier protein + 1,2-dioctadec-11-enoyl-sn-glycerol 3-phosphate  (cytosol)
   Genes: plsC [LF82_1672]

75. CDP-diacylglycerol synthetase (n-C18:1), EC 2.7.7.41
   CTP + H+ + 1,2-dioctadec-11-enoyl-sn-glycerol 3-phosphate => CDP-1,2-dioctadec-11-enoylglycerol + Diphosphate  (cytosol)
   Genes: cdsA [LF82_0284]

76. CDP-Diacylglycerol pyrophostatase (n-C18:1), EC 3.6.1.26
   CDP-1,2-dioctadec-11-enoylglycerol + H2O => CMP + 2 H+ + 1,2-dioctadec-11-enoyl-sn-glycerol 3-phosphate  (cytosol)
   Genes: cdh [LF82_0283]

77. Phosphatidate phosphatase (n-C18:1)
   H2O + 1,2-dioctadec-11-enoyl-sn-glycerol 3-phosphate => 1,2-Diacyl-sn-glycerol (dioctadec-11-enoyl, n-C18:1) + Phosphate  (cytosol)
   Genes: pgpB [LF82_1634]

78. Diacylglycerol kinase (n-C18:1)
   1,2-Diacyl-sn-glycerol (dioctadec-11-enoyl, n-C18:1) + ATP => ADP + H+ + 1,2-dioctadec-11-enoyl-sn-glycerol 3-phosphate  (cytosol)
   Genes: dgkA [LF82_0471]

79. Phosphatidylglycerol synthase (n-C18:1), EC 2.7.8.5
   CDP-1,2-dioctadec-11-enoylglycerol + Glycerol 3-phosphate => CMP + H+ + Phosphatidylglycerophosphate (dioctadec-11-enoyl, n-C18:1)  (cytosol)
   Genes: pgsA [LF82_1635]

80. Phosphatidylglycerol phosphate phosphatase (n-C18:1), EC 3.1.3.27
   H2O + Phosphatidylglycerophosphate (dioctadec-11-enoyl, n-C18:1) => Phosphatidylglycerol (dioctadec-11-enoyl, n-C18:1) + Phosphate  (cytosol)
   Genes: pgpB [LF82_1634] or pgpA [LF82_1633]

81. Cyclopropane fatty acid synthase (Phosphatidylglycerol, n-C18:0), EC 2.1.1.79
   2 S-Adenosyl-L-methionine + Phosphatidylglycerol (dioctadec-11-enoyl, n-C18:1) => 2 S-Adenosyl-L-homocysteine + Cyclopropane phosphatidylglycerol (dioctadec-11,12-cyclo-anoyl, n-C18:0 cyclo) + 2 H+  (cytosol)
   Genes: cfa [LF82_0286]

82. Lysophospholipase L2 (acyltransferase, 2-acyl-glycerophosphoethanolamine, n-C18:1)
   2-Acyl-sn-glycero-3-phosphoethanolamine (n-C18:1) + Phosphatidylglycerol (dioctadec-11-enoyl, n-C18:1) => Acyl phosphatidylglycerol (n-C18:1) + Sn-Glycero-3-phosphoethanolamine  (cytosol)
   Genes: pldB [LF82_1670]

83. Lysophospholipase L2 (acyltransferase, 2-acyl-glycerophosphoglycerol, n-C18:1)
   2-Acyl-sn-glycero-3-phosphoglycerol (n-C18:1) + Phosphatidylglycerol (dioctadec-11-enoyl, n-C18:1) => Acyl phosphatidylglycerol (n-C18:1) + Glycerophosphoglycerol  (cytosol)
   Genes: pldB [LF82_1670]

84. Phosphatidylserine syntase (n-C18:1), EC 2.7.8.8
   CDP-1,2-dioctadec-11-enoylglycerol + L-Serine => CMP + H+ + Phosphatidylserine (dioctadec-11-enoyl, n-C18:1)  (cytosol)
   Genes: pssA [LF82_1758]

85. Phosphatidylserine decarboxylase (n-C18:1), EC 4.1.1.65
   H+ + Phosphatidylserine (dioctadec-11-enoyl, n-C18:1) => CO2 + Phosphatidylethanolamine (dioctadec-11-enoyl, n-C18:1)  (cytosol)
   Genes: psd [LF82_1745]

86. Cyclopropane fatty acid synthase (Phosphatidylethanolamine, n-C18:0), EC 2.1.1.79
   2 S-Adenosyl-L-methionine + Phosphatidylethanolamine (dioctadec-11-enoyl, n-C18:1) => 2 S-Adenosyl-L-homocysteine + Cyclopropane phosphatidylethanolamine (dioctadec-11,12-cyclo-anoyl, n-C18:0 cyclo) + 2 H+  (cytosol)
   Genes: cfa [LF82_0286]

87. Glycerol-3-phosphate acyltransferase (C12:0), EC 2.3.1.15
   Dodecanoyl-ACP (n-C12:0ACP) + Glycerol 3-phosphate => 1-dodecanoyl-sn-glycerol 3-phosphate + Acyl carrier protein  (cytosol)
   Genes: acpP [LF82_0021] and plsB [LF82_1671]

88. Glycerol-3-phosphate acyltransferase (C14:0), EC 2.3.1.15
   Glycerol 3-phosphate + Myristoyl-ACP (n-C14:0ACP) => 1-tetradecanoyl-sn-glycerol 3-phosphate + Acyl carrier protein  (cytosol)
   Genes: acpP [LF82_0021] and plsB [LF82_1671]

89. Glycerol-3-phosphate acyltransferase (C14:1), EC 2.3.1.15
   Glycerol 3-phosphate + Cis-tetradec-7-enoyl-[acyl-carrier protein] (n-C14:1) => 1-tetradec-7-enoyl-sn-glycerol 3-phosphate + Acyl carrier protein  (cytosol)
   Genes: acpP [LF82_0021] and plsB [LF82_1671]

90. Glycerol-3-phosphate acyltransferase (C16:0), EC 2.3.1.15
   Glycerol 3-phosphate + Palmitoyl-ACP (n-C16:0ACP) => 1-hexadecanoyl-sn-glycerol 3-phosphate + Acyl carrier protein  (cytosol)
   Genes: acpP [LF82_0021] and plsB [LF82_1671]

91. Glycerol-3-phosphate acyltransferase (C16:1), EC 2.3.1.15
   Glycerol 3-phosphate + Cis-hexadec-9-enoyl-[acyl-carrier protein] (n-C16:1) => 1-hexadec-9-enoyl-sn-glycerol 3-phosphate + Acyl carrier protein  (cytosol)
   Genes: acpP [LF82_0021] and plsB [LF82_1671]

92. Glycerol-3-phosphate acyltransferase (C18:0), EC 2.3.1.15
   Glycerol 3-phosphate + Octadecanoyl-ACP (n-C18:0ACP) => 1-octadecanoyl-sn-glycerol 3-phosphate + Acyl carrier protein  (cytosol)
   Genes: acpP [LF82_0021] and plsB [LF82_1671]

93. Glycerol-3-phosphate acyltransferase (C18:1), EC 2.3.1.15
   Glycerol 3-phosphate + Cis-octadec-11-enoyl-[acyl-carrier protein] (n-C18:1) => 1-octadec-11-enoyl-sn-glycerol 3-phosphate + Acyl carrier protein  (cytosol)
   Genes: acpP [LF82_0021] and plsB [LF82_1671]

94. Phosphatidylserine syntase (n-C14:0)
   CDP-1,2-ditetradecanoylglycerol + L-Serine => CMP + H+ + Phosphatidylserine (ditetradecanoyl, n-C14:0)  (cytosol)
   Genes: pssA [LF82_1758]

95. Phosphatidylserine decarboxylase (n-C14:0)
   H+ + Phosphatidylserine (ditetradecanoyl, n-C14:0) => CO2 + Phosphatidylethanolamine (ditetradecanoyl, n-C14:0)  (cytosol)
   Genes: psd [LF82_1745]

96. Lysophospholipase L2 (acyltransferase, 2-acyl-glycerophosphoglycerol, n-C12:0)
   2-Acyl-sn-glycero-3-phosphoglycerol (n-C12:0) + Phosphatidylglycerol (didodecanoyl, n-C12:0) => Acyl phosphatidylglycerol (n-C12:0) + Glycerophosphoglycerol  (cytosol)
   Genes: pldB [LF82_1670]

97. Phosphatidylserine syntase (n-C12:0), EC 2.7.8.8
   CDP-1,2-didodecanoylglycerol + L-Serine => CMP + H+ + Phosphatidylserine (didodecanoyl, n-C12:0)  (cytosol)
   Genes: pssA [LF82_1758]

98. Phosphatidylserine decarboxylase (n-C12:0), EC 4.1.1.65
   H+ + Phosphatidylserine (didodecanoyl, n-C12:0) => CO2 + Phosphatidylethanolamine (didodecanoyl, n-C12:0)  (cytosol)
   Genes: psd [LF82_1745]

99. Acylphosphatase (C12:0)
   Dodecanoly-phosphate (n-C12:0) + H2O => Dodecanoate (n-C12:0) + 2 H+ + Phosphate  (cytosol)
   Genes: yccX [LF82_2697]

100. 2-acyl-glycerophospho-ethanolamine acyltransferase (n-C12:0)
   2-Acyl-sn-glycero-3-phosphoethanolamine (n-C12:0) + ATP + Dodecanoate (n-C12:0) => AMP + Phosphatidylethanolamine (didodecanoyl, n-C12:0) + Diphosphate  (cytosol)
   Genes: aas [LF82_0005]

101. 2-acyl-glycerophospho-glycerol acyltransferase (n-C12:0)
   2-Acyl-sn-glycero-3-phosphoglycerol (n-C12:0) + ATP + Dodecanoate (n-C12:0) => AMP + Phosphatidylglycerol (didodecanoyl, n-C12:0) + Diphosphate  (cytosol)
   Genes: aas [LF82_0005]

102. Acyl-(acyl carrier protein):phosphate acyltransferase (C14:0)
   H+ + Myristoyl-ACP (n-C14:0ACP) + Phosphate => Acyl carrier protein + Tetradecanoyl-phosphate (n-C14:0)  (cytosol)
   Genes: acpP [LF82_0021] and plsX [LF82_1673]

103. Acylphosphatase (C14:0)
   H2O + Tetradecanoyl-phosphate (n-C14:0) => 2 H+ + Phosphate + Tetradecanoate (n-C14:0)  (cytosol)
   Genes: yccX [LF82_2697]

104. 2-acyl-glycerophospho-ethanolamine acyltransferase (n-C14:0)
   2-Acyl-sn-glycero-3-phosphoethanolamine (n-C14:0) + ATP + Tetradecanoate (n-C14:0) => AMP + Phosphatidylethanolamine (ditetradecanoyl, n-C14:0) + Diphosphate  (cytosol)
   Genes: aas [LF82_0005]

105. 2-acyl-glycerophospho-glycerol acyltransferase (n-C14:0)
   2-Acyl-sn-glycero-3-phosphoglycerol (n-C14:0) + ATP + Tetradecanoate (n-C14:0) => AMP + Phosphatidylglycerol (ditetradecanoyl, n-C14:0) + Diphosphate  (cytosol)
   Genes: aas [LF82_0005]

106. Acyl-(acyl carrier protein):phosphate acyltransferase (C14:1)
   H+ + Phosphate + Cis-tetradec-7-enoyl-[acyl-carrier protein] (n-C14:1) => Acyl carrier protein + Tetradecanoyl-phosphate (n-C14:1)  (cytosol)
   Genes: acpP [LF82_0021] and plsX [LF82_1673]

107. Acylphosphatase (C14:1)
   H2O + Tetradecanoyl-phosphate (n-C14:1) => 2 H+ + Phosphate + Tetradecenoate (n-C14:1)  (cytosol)
   Genes: yccX [LF82_2697]

108. 2-acyl-glycerophospho-ethanolamine acyltransferase (n-C14:1)
   2-Acyl-sn-glycero-3-phosphoethanolamine (n-C14:1) + ATP + Tetradecenoate (n-C14:1) => AMP + Phosphatidylethanolamine (ditetradec-7-enoyl, n-C14:1) + Diphosphate  (cytosol)
   Genes: aas [LF82_0005]

109. 2-acyl-glycerophospho-glycerol acyltransferase (n-C14:1)
   2-Acyl-sn-glycero-3-phosphoglycerol (n-C14:1) + ATP + Tetradecenoate (n-C14:1) => AMP + Phosphatidylglycerol (ditetradec-7-enoyl, n-C14:1) + Diphosphate  (cytosol)
   Genes: aas [LF82_0005]

110. Acyl-(acyl carrier protein):phosphate acyltransferase (C16:0)
   H+ + Palmitoyl-ACP (n-C16:0ACP) + Phosphate => Acyl carrier protein + Hexadecanoyl-phosphate (n-C16:0)  (cytosol)
   Genes: acpP [LF82_0021] and plsX [LF82_1673]

111. Acylphosphatase (C16:0)
   H2O + Hexadecanoyl-phosphate (n-C16:0) => 2 H+ + Hexadecanoate (n-C16:0) + Phosphate  (cytosol)
   Genes: yccX [LF82_2697]

112. 2-acyl-glycerophospho-ethanolamine acyltransferase (n-C16:0), EC 2.3.1.40
   2-Acyl-sn-glycero-3-phosphoethanolamine (n-C16:0) + ATP + Hexadecanoate (n-C16:0) => AMP + Phosphatidylethanolamine (dihexadecanoyl, n-C16:0) + Diphosphate  (cytosol)
   Genes: aas [LF82_0005]

113. 2-acyl-glycerophospho-glycerol acyltransferase (n-C16:0)
   2-Acyl-sn-glycero-3-phosphoglycerol (n-C16:0) + ATP + Hexadecanoate (n-C16:0) => AMP + Phosphatidylglycerol (dihexadecanoyl, n-C16:0) + Diphosphate  (cytosol)
   Genes: aas [LF82_0005]

114. Acyl-(acyl carrier protein):phosphate acyltransferase (C16:1)
   H+ + Cis-hexadec-9-enoyl-[acyl-carrier protein] (n-C16:1) + Phosphate => Acyl carrier protein + Hexadecanoyl-phosphate (n-C16:1)  (cytosol)
   Genes: acpP [LF82_0021] and plsX [LF82_1673]

115. Acylphosphatase (C16:1)
   H2O + Hexadecanoyl-phosphate (n-C16:1) => 2 H+ + Hexadecenoate (n-C16:1) + Phosphate  (cytosol)
   Genes: yccX [LF82_2697]

116. 2-acyl-glycerophospho-ethanolamine acyltransferase (n-C16:1)
   2-Acyl-sn-glycero-3-phosphoethanolamine (n-C16:1) + ATP + Hexadecenoate (n-C16:1) => AMP + Phosphatidylethanolamine (dihexadec-9enoyl, n-C16:1) + Diphosphate  (cytosol)
   Genes: aas [LF82_0005]

117. 2-acyl-glycerophospho-glycerol acyltransferase (n-C16:1)
   2-Acyl-sn-glycero-3-phosphoglycerol (n-C16:1) + ATP + Hexadecenoate (n-C16:1) => AMP + Phosphatidylglycerol (dihexadec-9-enoyl, n-C16:1) + Diphosphate  (cytosol)
   Genes: aas [LF82_0005]

118. Acyl-(acyl carrier protein):phosphate acyltransferase (C18:0)
   H+ + Octadecanoyl-ACP (n-C18:0ACP) + Phosphate => Acyl carrier protein + Octadecanoyl-phosphate (n-C18:0)  (cytosol)
   Genes: acpP [LF82_0021] and plsX [LF82_1673]

119. Acylphosphatase (C18:0)
   H2O + Octadecanoyl-phosphate (n-C18:0) => 2 H+ + Octadecanoate (n-C18:0) + Phosphate  (cytosol)
   Genes: yccX [LF82_2697]

120. 2-acyl-glycerophospho-ethanolamine acyltransferase (n-C18:0), EC 2.3.1.40
   2-Acyl-sn-glycero-3-phosphoethanolamine (n-C18:0) + ATP + Octadecanoate (n-C18:0) => AMP + Phosphatidylethanolamine (dioctadecanoyl, n-C18:0) + Diphosphate  (cytosol)
   Genes: aas [LF82_0005]

121. 2-acyl-glycerophospho-glycerol acyltransferase (n-C18:0)
   2-Acyl-sn-glycero-3-phosphoglycerol (n-C18:0) + ATP + Octadecanoate (n-C18:0) => AMP + Phosphatidylglycerol (dioctadecanoyl, n-C18:0) + Diphosphate  (cytosol)
   Genes: aas [LF82_0005]

122. Acyl-(acyl carrier protein):phosphate acyltransferase (C18:1)
   H+ + Cis-octadec-11-enoyl-[acyl-carrier protein] (n-C18:1) + Phosphate => Acyl carrier protein + Octadecanoyl-phosphate (n-C18:1)  (cytosol)
   Genes: acpP [LF82_0021] and plsX [LF82_1673]

123. Acylphosphatase (C18:1)
   H2O + Octadecanoyl-phosphate (n-C18:1) => 2 H+ + Octadecenoate (n-C18:1) + Phosphate  (cytosol)
   Genes: yccX [LF82_2697]